Cd160 (MGI:MGI:1860383)
Organism: Mus musculus
Type: Gene Ontology causal activity model

Annotated activities:
- Cd160 acts causally upstream of or within defense response to Gram-negative bacterium [PMID 22801499]